SERPINA4 (serpin peptidase inhibitor, clade A (alpha-1 antiproteinase, antitrypsin), member 4)
Signalling relations curated in SPIKE. Organism: Homo sapiens.

Interacts with: KLK1 (IP) [PMID 16189514]; KLK2 (IP) [PMID 16189514]